Pathway figure: Rapid progress for non-nuclear estrogen receptor signaling
Paper: Rapid progress for non-nuclear estrogen receptor signaling. Michael E. Mendelsohn, et al. J Clin Invest. 2010 Jul 1;120(7):2277-2279. PMC2898619, F2
Possible Homo sapiens genes, matched automatically to the figure's text: CAV1, SRC, PIK3CA, PIK3CG, PIK3CD, NOS3, AKT1, PIK3R1, AKT2, PIK3R3, PIK3R6, PIK3R5, AKT3, PIK3CB, PIK3R4

Caption: A subpopulation of non-nuclear ERs localize to EC plasma membrane invaginations called caveolae by direct binding to caveolar proteins, including the scaffold protein striatin, which is bound to the major caveolar structural protein, caveolin-1 (Cav-1). Upon estrogen binding, signaling complexes assemble that include ERs and the G protein Gαi and sequentially activate the tyrosine kinase src, the serine/threonine kinase PI3K that produces phosphatidylinositol (3,4,5)-triphosphate (PIP3), and the kinase Akt. Akt then directly phosphorylates eNOS on serine 1,177, leading to its enzymatic activation and production of NO. Whether the ERs are apposed to the inner leaflet of the plasma membrane, or are somehow localized on the external face of the membrane, remains unclear. In the current issue of the JCI, Chambliss and coworkers demonstrate that in vivo activation of this non-nuclear ER-dependent pathway by EDC confers protection against vascular injury in the mouse ().
